Pathway figure: Mechanisms of Ferroptosis and the Applications in Tumor Treatment: Enemies or Friends?
Paper: The Mechanisms of Ferroptosis and the Applications in Tumor Treatment: Enemies or Friends?. Shuzheng Tan, et al. Front Mol Biosci. 2022;9:938677. PMC9334798, F1
Automatic matches of the figure's words to Homo sapiens gene names (unchecked): POR, LPCAT3, ACSL4, HILPDA, GLS2, DHODH, SLC3A2, GPX4, SLC7A11, ATF3, TSC2, PTEN, NF2, CDH1

Caption: Pathways associated with ferroptosis in cells. PTEN promotes lipid peroxidation and ferroptosis by inhibiting the PI3K-AKT-mTOR pathway. System Xc−, composed of SLC3A2 and SLC7A11, is an important structure that helps synthesize GSH. GSH promotes GPX4 to inhibit ferroptosis. In this pathway, T53 and ATF3 acting on SLC7A11, RSL3 and FINs acting on GPX4, and Erastin and IFN-γ acting on System Xc-are important inhibitors that are conducive to ferroptosis. Also, CD44v and MUC1-C acting on System Xc-promote GPX4 synthesis. P62-KEAP1-NRF2 goes against ferroptosis by increasing NQO1, HO-1, and FTH1. Fe3+ binds to transferrin and enters cells through TFR1, which is reduced to Fe2+ and released from DMT1-mediated endosomes. Plasma lipid peroxidation is induced by the Fenton reaction process. PUFA is activated by ACSL4 and LPCAT3 and catalyzed by POR and ALOXs to promote ROS accumulation. The HIF2α-HILPDA axis, PKCβ II, and ionizing radiation both positively regulate ferroptosis, in which PKCβ II and ionizing radiation acted on ACSL4. AMPK fights ferroptosis by promoting ACC phosphorylation. E-cadherin activates the NF2-Hippo pathway and then inhibits YAP expression. Therefore, TFRC and ACSL4 are also inhibited, resulting in tumor cells growing and metastasizing more quickly. FSP1 inhibits ferroptosis by reducing CoQ10. In mitochondria, Erastin induces lipid peroxidation in both VDACs and mitochondrial potential hyperpolarization. GLS2 helps Gln transform into Glu, which enters the TCA cycle to promote ROS production. Besides, DHODH inhibits ferroptosis.
